Relations of Homo sapiens 6-(alpha-D-glucosaminyl)-1-phosphatidyl-1D-myo-inositol in Recon X, through Pathway Commons
These relations were computed from reaction records, so a cited paper may support only one of the underlying steps.

6-(alpha-D-glucosaminyl)-1-phosphatidyl-1D-myo-inositol is produced from 6-(N-acetyl-alpha-D-glucosaminyl)-1-phosphatidyl-1D-myo-inositol(1-) [PMID 10085243, 14742432].
6-(alpha-D-glucosaminyl)-1-phosphatidyl-1D-myo-inositol is used to produce coenzyme A(4-) [PMID 14517336].
6-(alpha-D-glucosaminyl)-1-phosphatidyl-1D-myo-inositol reacts with palmitoyl-CoA(4-) [PMID 14517336].